An enzyme

[Reaction]
7,8-dihydroneopterin = 7,8-dihydromonapterin

[Reactions in KEGG]
7,8-Dihydroneopterin <=> 7,8-Dihydromonapterin (R11073)

[Substrates]
7,8-dihydroneopterin

[Products]
7,8-dihydromonapterin

[Pathways]
Folate biosynthesis (map00790)

The enzyme described above: 7,8-dihydroneopterin epimerase
EC 5.1.99.8
Class: Isomerases > Racemases and epimerases > Acting on other compounds
Systematic name: 7,8-dihydroneopterin 2'-epimerase

[Comment]
The enzyme, which has been characterized in bacteria and plants, also has the activity of EC 4.1.2.25, dihydroneopterin aldolase. The enzyme from the bacterium Mycobacterium tuberculosis has an additional oxygenase function (EC 1.13.11.81, 7,8-dihydroneopterin oxygenase) [4].

[Orthologs]
7,8-dihydroneopterin aldolase/epimerase/oxygenase (folB, K01633): Arabidopsis FOLB1, FOLB3, FOLB2; E. coli folB

[History]
EC 5.1.99.8 created 2015

[References]
Haussmann C et al. Biosynthesis of pteridines in Escherichia coli. Structural and mechanistic similarity of dihydroneopterin-triphosphate epimerase and dihydroneopterin aldolase. J Biol Chem 273:17418-24 (1998) PMID:9651328
Goyer A et al. Folate biosynthesis in higher plants. cDNA cloning, heterologous expression, and characterization of dihydroneopterin aldolases. Plant Physiol 135:103-11 (2004) PMID:15107504
Czekster CM and Blanchard JS. One substrate, five products: reactions catalyzed by the dihydroneopterin aldolase from Mycobacterium tuberculosis. J Am Chem Soc 134:19758-71 (2012) PMID:23150985
Blaszczyk J et al. Crystallographic and molecular dynamics simulation analysis of Escherichia coli dihydroneopterin aldolase. Cell Biosci 4:52 (2014) PMID:25264482
